Regulatory module: Module M3: glucuronate catabolic process
Species: Bacillus subtilis subsp. subtilis str. 168
Database: Abasy Atlas
Enriched processes: glucuronate catabolic process (GO:0006064, q = 2.4e-04)
Method: natural decomposition of the regulatory network into locally independent modules

Genes:
- exuR: LacI family transcriptional regulator
- exuT: hexuronate transporter
- uxaA: altronate dehydratase
- uxaB: altronate oxidoreductase
- uxaC: uronate isomerase
- uxuA: mannonate dehydratase
- uxuB
- yjmB
- yjmC: oxidoreductase
- yjmD: zinc-type alcohol dehydrogenase
